Reaction: NADH (MNXM10) + (S)-(-)-citronellal (MNXM6560) = hotrienol (MNXM56668) + NAD(+) (MNXM8)
Not balanced or not checked.
Compounds:
- NADH (MNXM10; chebi:57945), C21H27N7O14P2, charge -2, SMILES NC(=O)C1=CN([C@@H]2O[C@H](COP(=O)([O-])OP(=O)([O-])OC[C@H]3O[C@@H](N4C=NC5=C4N=CN=C5N)[C@H](O)[C@@H]3O)[C@@H](O)[C@H]2O)C=CC1
- (S)-(-)-citronellal (MNXM6560; chebi:368), C10H18O, charge 0, SMILES CC(C)=CCC[C@H](C)CC=O
- hotrienol (MNXM56668; chebi:177384), C10H16O, charge 0, SMILES C=CC(C)(O)C/C=C/C(=C)C
- NAD(+) (MNXM8; chebi:57540), C21H26N7O14P2, charge -1, SMILES NC(=O)C1=CC=C[N+]([C@@H]2O[C@H](COP(=O)([O-])OP(=O)([O-])OC[C@H]3O[C@@H](N4C=NC5=C4N=CN=C5N)[C@H](O)[C@@H]3O)[C@@H](O)[C@H]2O)=C1

The same reaction in each source database:
- ModelSEED: NAD + 3 H+ + hotrienol = NADH + (S)-(-)-Citronellal

Names: alcohol dehydrogenase [NAD(P)+]; ALCOHOL-DEHYDROGENASE-NADP+-RXN.c.metaexp.CPD-7983_CPD-7986_NAD_NADH; alcohol dehydrogenase [NAD(P)]; alcohol:NAD(P)+ oxidoreductase; aldehyde reductase (NADPH/NADH); retinal reductase; alcohol dehydrogenase [NAD(P)(+)]
EC numbers: 1.1.1.71 (alcohol dehydrogenase [NAD(P)(+)])
Source identifiers: ModelSEED rxn36175
MetaNetX MNXR181501
